# glucosaminylphosphatidylinositol acyltransferase
KEGG ortholog K05283
Symbol: PIGW
EC: 2.3.-.-

Reactions catalysed
G00144 + Palmitoyl-CoA <=> G00145 + CoA (R05918)

Pathways
Glycosylphosphatidylinositol (GPI)-anchor biosynthesis (map00563)
Metabolic pathways (map01100)

Modules
GPI-anchor biosynthesis, core oligosaccharide (M00065)

Diseases
Hyperphosphatasia with mental retardation syndrome (H01488)
Inherited glycosylphosphatidylinositol deficiencies (H01489)

Functional classification
Enzymes > 2. Transferases > 2.3  Acyltransferases > 2.3.- > 2.3.-.-

Genes in model organisms
Homo sapiens (human): PIGW
Mus musculus (house mouse): Pigw
Drosophila melanogaster (fruit fly): PIG-Wb, PIG-Wa
Caenorhabditis elegans (nematode): pigw-1
Saccharomyces cerevisiae (budding yeast): GWT1
Arabidopsis thaliana (thale cress): AT4G17910
Rattus norvegicus (rat): Pigw
Danio rerio (zebrafish): pigw
Schizosaccharomyces pombe (fission yeast): gwt1
Oryza sativa japonica (Japanese rice): 4332969

Cross-references
RN: R05918
COG: COG5062

References
Murakami Y et al. PIG-W is critical for inositol acylation but not for flipping of glycosylphosphatidylinositol-anchor. Mol Biol Cell 14:4285-95 (2003) doi:10.1091/mbc.E03-03-0193
